IGKV2-30: innate immunity interactions
Curated in InnateDB. Organism: Homo sapiens.

Complex of 103 interactors (physical association). anti bait coimmunoprecipitation, peripheral blood, PMID 22278372